Operon: yfcUSRQPO
Species: Escherichia coli K-12 MG1655
Database: RegulonDB 14.5
Location: 2449228-2455001, reverse strand
Promoter sequences: the transcription start is the capital letter

Genes in order:
1. yfcU (b4661): putative outer membrane usher protein YfcU
2. yfcS (b2336): putative fimbrial chaperone YfcS
3. yfcR (b2335): putative fimbrial protein YfcR
4. yfcQ (b2334): putative fimbrial protein YfcQ
5. yfcP (b2333): putative fimbrial protein YfcP
6. yfcO (b2332): DUF2544 domain-containing protein YfcO

Transcription units:
- yfcU, yfcS, yfcR, yfcQ, yfcP, yfcO. Weak evidence.
